Caption: Glucose metabolism is highly crucial for cancer cells. This six-carbon monosaccharide can not only be used to fuel the energetic needs of cancer cells, but also to address the oxidative stress that accumulates as a byproduct of proliferation, metabolism, and growth. One mechanism employed to address oxidative stress is the use of the serine/threonine-protein phosphatase 2A (PP2A). During glycolysis, 6-phosphofructo-2-kinase (PFK-2) drives the commitment of glucose flux through the glycolytic pathway by influencing the phosphorylation of fructose-6-phosphate (F6P) and converting it into fructose-1,6,-bisphosphate (FBP). PP2A can reverse the flux of glucose to flow into the pentose phosphate pathway (PPP) by de-phosphorylating PFK-2. When this occurs, an increase of NADPH is generated and subsequent decreases in ROS is observed. The mechanism in this pathway is denoted by solid, black arrows, while the consequences of de-phosphorylated PFK-2 are marked by dashed, black arrows. Along the same note of rewired metabolism to address ROS accumulation, constitutive activation of casein kinase 2 (CK2) has been observed in many cancers, yet its mechanism was poorly understood. Recently, it was found that CK2 activity is dependent upon glucose metabolism, and from glycolysis, CK2 signaling relies on the metabolic enzyme lactase dehydrogenase (LDHA) to promote cancer cell migration and invasion. The CK2/LDHA signaling pathway is marked by solid, red arrows and the results of this signaling is marked by dashed, red arrows. Intriguingly, although LDHA promotes the conversion of pyruvate into lactate at the end of glycolysis in the cytosol, oxidative stress induces its translocation to the nucleus wherein it promotes the conversion of α-ketobutyrate (α-KB) into α-hydroxybutyrate (α-HB) which promotes a complex formation with LDHA and disruptor of telomeric silencing 1-like (DOTL1) to drive a Nrf2-dependent transcription of antioxidant genes as well as Wnt target genes. The consequence of these upregulated genes is diminished ROS levels and promotion of tumor growth. The ROS-induced LDHA translocation pathway is marked by solid, green arrows, while the consequences are indicated with dashed, green arrows. Other Abbreviations: glucose-6-phosphate (G6P); hexokinase (HK); glucose-6-phosphate dehydrogenase (G6PDH); 6-phosphogluconolactone (6PG); 6-phosphogluconate (6P-Gluconate); ribose-5-phosphate (R5P).
Paper: Antioxidant Defenses: A Context-Specific Vulnerability of Cancer Cells. Jordan A. Cockfield, et al. Cancers (Basel). 2019 Aug;11(8):1208. PMC6721511, F3
Pathway figure: Glucose metabolism is highly crucial for cancer cells
